ELAV-like protein 4 (gene ELAVL4, UniProt Q61701, HMDBP12703); also called Hu-antigen D, Paraneoplastic encephalomyelitis antigen HuD, HuD

Organism: Mus musculus
Specific function: RNA-binding protein that is involved in the post-transcriptional regulation of mRNAs (PubMed:15764704, PubMed:16554442, PubMed:17035636, PubMed:20064466, PubMed:22387028, PubMed:23383270, PubMed:26305964, PubMed:28111162). Plays a role in the regulation of mRNA stability, alternative splicing and translation (PubMed:15764704, PubMed:23383270, PubMed:26305964, PubMed:28111162). Binds to AU-rich element (ARE) sequences in the 3' untranslated region (3'UTR) of target mRNAs, including GAP43, VEGF, FOS, CDKN1A and ACHE mRNA (By similarity). Many of the target mRNAs are coding for RNA-binding proteins, transcription factors and proteins involved in RNA processing and/or neuronal development and function (PubMed:26305964). By binding to the mRNA 3'UTR, decreases mRNA deadenylation and thereby contributes to the stabilization of mRNA molecules and their protection from decay (By similarity). Also binds to the polyadenylated (poly(A)) tail in the 3'UTR of mRNA, thereby increasing its affinity for mRNA binding (PubMed:20064466). Mainly plays a role in neuron-specific RNA processing by stabilization of mRNAs such as GAP43, ACHE and mRNAs of other neuronal proteins, thereby contributing to the differentiation of neural progenitor cells, nervous system development, learning and memory mechanisms (PubMed:15764704, PubMed:16554442, PubMed:18218628, PubMed:23383270, PubMed:24599466, PubMed:25692578, PubMed:26305964, PubMed:28111162). Involved in the negative regulation of the proliferative activity of neuronal stem cells and in the positive regulation of neuronal differentiation of neural progenitor cells (PubMed:15764704). Promotes neuronal differentiation of neural stem/progenitor cells in the adult subventricular zone of the hippocampus by binding to and stabilizing SATB1 mRNA (PubMed:26305964). Binds and stabilizes MSI1 mRNA in neural stem cells (PubMed:16554442). Exhibits increased binding to ACHE mRNA during neuronal differentiation, thereby stabilizing ACHE mRNA and enhancing its expression (By similarity). Protects CDKN1A mRNA from decay by binding to its 3'-UTR (By similarity). May bind to APP and BACE1 mRNAS and the BACE1AS lncRNA and enhance their stabilization (By similarity). Plays a role in neurite outgrowth and in the establishment and maturation of dendritic arbors, thereby contributing to neocortical and hippocampal circuitry function (PubMed:24599466). Stabilizes GAP43 mRNA and protects it from decay during postembryonic development in the brain (PubMed:28111162). By promoting the stabilization of GAP43 mRNA, plays a role in NGF-mediated neurite outgrowth (By similarity). Binds to BDNF long 3'UTR mRNA, thereby leading to its stabilization and increased dendritic translation after activation of PKC (PubMed:23383270, PubMed:25692578). By increasing translation of BDNF after nerve injury, may contribute to nerve regeneration (PubMed:28111162). Acts as a stabilizing factor by binding to the 3'UTR of NOVA1 mRNA, thereby increasing its translation and enhancing its functional activity in neuron-specific splicing (PubMed:18218628). Stimulates translation of mRNA in a poly(A)- and cap-dependent manner, possibly by associating with the EIF4F cap-binding complex (PubMed:20064466). May also negatively regulate translation by binding to the 5'UTR of Ins2 mRNA, thereby repressing its translation (PubMed:22387028). Upon glucose stimulation, Ins2 mRNA is released from ELAVL4 and translational inhibition is abolished (PubMed:22387028). Also plays a role in the regulation of alternative splicing (PubMed:17035636). May regulate alternative splicing of CALCA pre-mRNA into Calcitonin and Calcitonin gene-related peptide 1 (CGRP) by competing with splicing regulator TIAR for binding to U-rich sequences of CALCA pre-mRNA (PubMed:17035636).
Domains: RRM_1 (PF00076)

Associated metabolites
Calcitonin gene-related peptide; Calcitonin

Gene Ontology
Biological process: response to cocaine; learning; dendrite morphogenesis; RNA processing; RNA splicing; cerebral cortex neuron differentiation; associative learning; regulation of mRNA stability; response to endoplasmic reticulum stress; regulation of translation at synapse, modulating synaptic transmission; regeneration; positive regulation of dendrite development; positive regulation of 3'-UTR-mediated mRNA stabilization; cellular response to nerve growth factor stimulus; 3'-UTR-mediated mRNA stabilization; neuron differentiation; mRNA processing; locomotory behavior; aging
Cellular component: polysomal ribosome; neuronal cell body; cytosol; cytoplasm; nucleus; membrane; axon; dendrite; cytoskeleton; growth cone; nuclear envelope; glutamatergic synapse; perikaryon
Molecular function: pre-mRNA intronic pyrimidine-rich binding; translation regulator activity; poly(A) RNA binding; mRNA binding; mRNA 3'-UTR AU-rich region binding; mRNA 3'-UTR binding

References
PMID 16141072, PMID 21183079, PMID 19468303, PMID 8535975, PMID 9096138, PMID 9524251, PMID 22895702, PMID 11573004, PMID 15086518, PMID 15519747, PMID 15764704, PMID 16554442, PMID 17035636, PMID 18493953, PMID 18218628, PMID 20064466, PMID 21288476, PMID 21389246, PMID 22387028, PMID 23383270, PMID 24857657, PMID 25692578, PMID 26305964, PMID 28111162